Organism: Trametes versicolor (White-rot fungus) (Coriolus versicolor)

Member: Ligninase A, UniProt P20011, EC 1.11.1.14
  1-(3,4-dimethoxyphenyl)-2-(2-methoxyphenoxy)propane-1,3-diol + H2O2 = 3,4-dimethoxybenzaldehyde + guaiacol + glycolaldehyde + H2O [RHEA:48004]
  2 (3,4-dimethoxyphenyl)methanol + H2O2 = 2 (3,4-dimethoxyphenyl)methanol radical + 2 H2O [RHEA:30271]
Member: Ligninase B, UniProt P20012, EC 1.11.1.14
  1-(3,4-dimethoxyphenyl)-2-(2-methoxyphenoxy)propane-1,3-diol + H2O2 = 3,4-dimethoxybenzaldehyde + guaiacol + glycolaldehyde + H2O [RHEA:48004]
  2 (3,4-dimethoxyphenyl)methanol + H2O2 = 2 (3,4-dimethoxyphenyl)methanol radical + 2 H2O [RHEA:30271]
Member: Ligninase C, UniProt P20013, EC 1.11.1.14
  1-(3,4-dimethoxyphenyl)-2-(2-methoxyphenoxy)propane-1,3-diol + H2O2 = 3,4-dimethoxybenzaldehyde + guaiacol + glycolaldehyde + H2O [RHEA:48004] PMID:2707445
  2 (3,4-dimethoxyphenyl)methanol + H2O2 = 2 (3,4-dimethoxyphenyl)methanol radical + 2 H2O [RHEA:30271] PMID:2707445
  Cofactors: Ca(2+), heme b
  Function: Depolymerization of lignin. Catalyzes the C(alpha)-C(beta) cleavage of the propyl side chains of lignin.

Pathway: lignin degradation (secondary metabolite metabolism) in Trametes versicolor (White-rot fungus) (Coriolus versicolor).
